Organism: Homo sapiens

Regulation collected from pathway and interaction resources:
- AR (Androgen receptor) regulates transcription of [this gene product] [HTRIdb; PMID 20610535]
- SMAD1 (SMAD family member 1) induces transcription of [this gene product] [ExTRI, NTNU.Curated; PMID 20667911]
- SMAD4 (SMAD family member 4) induces transcription of [this gene product] [ExTRI, NTNU.Curated, ReMap, DoRothEA confidence D; PMID 20667911]
- hsa-miR-148b targets the mRNA of [this gene product] [miRecords; PMID 21205300]
- Binding partners, no direction known: CHRD [Cui2007, Wang]

Intercellular roles and location: ecm, extracellular, intracellular, ligand, ligand regulator, secreted

Target: NOG
Identifier: Q13253
Protein name: Noggin